TBC1D22A (TBC1 domain family member 22A)
Homo sapiens, CollecTRI2

Regulator class: other regulator or complex
Content: signed links from curated resources and from text mining of abstracts (ExTRI2); counts in brackets are statements of an increase or a decrease

Targets with no sign in the literature, given a positive sign by the database's default rules (1):
- ACBD3 (acyl-CoA binding domain containing 3): TRRUST; PMID 23572552
